JTBfig07.ode (SBML model, repository matthiaskoenig/sbmlutils)

XPP model
This model was converted from XPP ode format to SBML using sbmlutils-0.1.5a6.
% JYBfig07.ode % Ref: Wu et al., J Theor B2008;252:711-21
% Initial values of the variables init v=-74.0, nK=0.288, hK=0.367, mNa=0.041, hNa=0.844, nIR=0.003, rIR=0.282, ni=0.657
% Values of the model parameters params cm=1, gnabar=15, gkbar=8, girbar=1.0, gl=0.05, vna=50, vk=-80, vir=-80, vl=-80 params koi=0.081, kio=0.001, f=0.9
% Gating functions alphaNam(v) = 0.1*(v+40)/( 1 - exp(-0.09*(v+40))) betaNam(v) = 4*exp(-0.055*(v+70)) mNainf(v) = 1/(1+betaNam(v)/alphaNam(v)) tauNam(v) = 1/(alphaNam(v) + betaNam(v))
alphaNah(v) = 0.07*exp(-0.05*(v+70)) betaNah(v) = 1/( 1 + exp(-0.09*(v+25)) ) hNainf(v) = 1/(1+betaNah(v)/alphaNah(v)) tauNah(v) = 1/(alphaNah(v) + betaNah(v))
alphaKn(v) = 0.01*(v + 60)/(1 - exp(-0.1*(V + 60))) betaKn(v) = 0.125*exp(-0.0125*(V + 70)) nKinf(v) = 1/(1+betaKn(v)/alphaKn(v)) tauKn(v) = 1/(alphaKn(v) + betaKn(v))
alphaKh(v) = 0.001*exp(-0.04*(v+70)) betaKh(v) = 0.001*exp(-0.0195*(v+40)) hKinf(v) = 1/(1+betaKh(v)/alphaKh(v)) tauKh(v) = 1/(alphaKh(v) + betaKh(v))
alphaIRn(v) = 0.00035*exp(0.07*(v+25)) betaIRn(v) = 0.09/(1+exp(0.11*(v+100))) nIRinf(v) = 1/(1+betaIRn(v)/alphaIRn(v)) tauIRn(v) = 1/(alphaIRn(v) + betaIRn(v))
alphaIRr(v) = 30/(1+exp(0.04*(v+230))) betaIRr(v) = 0.15/(1+exp(-0.05*(v+120))) rIRinf(v) = 1/(1+betaIRr(v)/alphaIRr(v)) tauIRr(v) = 1/(alphaIRr(v) + betaIRr(v))
alpha_n3(v)=-0.021*(v+8.3)/(exp(-(v+8.3)/9.8)-1) beta_n3(v)=0.0002*exp(-(v+23.6)/20.7)
% Applied current pulse param ia1=1.4, t1=30, dt1=530 param ia2=0, t2=0, dt2=0 param ia3=0, t3=0, dt3=0 i(amp,t0,dt)=amp*(heav(t-t0)-heav(t-t0-dt)) ia=i(ia1,t1,dt1)+i(ia2,t2,dt2)+i(ia3,t3,dt3)
% Differential equations v' = -(gnabar*mNa^3*hNa*(v-vna) + (1-f)*gkbar*nK^4*hK*(v-vk) + girbar*nIR*rIR*(v-vir) + f*gkbar*(nK^4)*ni*(v-vk) + gl*(v-vl) - ia)/cm mNa' = (mNainf(v) - mNa)/tauNam(v) hNa' = (hNainf(v) - hNa)/tauNah(v) nK' = (nKinf(v) - nK)/tauKn(v) hK' = (hKinf(v) - hK)/tauKh(v) nIR' = (nIRinf(v) - nIR)/tauIRn(v) rIR' = (rIRinf(v) - rIR)/tauIRr(v) ni' = kio*(1-ni)-koi*nK^4*ni
aux ik=(1-f)*gkbar*(nK^4)*hK*(v-vk)+f*gkbar*(nK^4)*ni*(v-vk)
% Numerical and plotting parameters for xpp @ xlo=0, xhi=700, ylo=-90, yhi=+60, total=700, dt=0.05, method=Euler @ bounds=10000
done
This file has been produced by sbmlutils.
Copyright © 2017 Matthias Koenig
Redistribution and use of any part of this model, with or without modification, are permitted provided that the following conditions are met:
Redistributions of this SBML file must retain the above copyright notice, this list of conditions and the following disclaimer.
Redistributions in a different form must reproduce the above copyright notice, this list of conditions and the following disclaimer in the documentation and/or other materials provided with the distribution.


Rules and equations
- d(v)/dt = (-(gnabar * mna^3 * hna * (v - vna) + (1 - f) * gkbar * nk^4 * hk * (v - vk) + girbar * nir * rir * (v - vir) + f * gkbar * nk^4 * ni * (v - vk) + gl * (v - vl) - ia)) / cm
- d(mna)/dt = (mnainf(v) - mna) / taunam(v)
- d(hna)/dt = (hnainf(v) - hna) / taunah(v)
- d(nk)/dt = (nkinf(v) - nk) / taukn(v)
- d(hk)/dt = (hkinf(v) - hk) / taukh(v)
- d(nir)/dt = (nirinf(v) - nir) / tauirn(v)
- d(rir)/dt = (ririnf(v) - rir) / tauirr(v)
- d(ni)/dt = kio * (1 - ni) - koi * nk^4 * ni
- ia = i(ia1, t1, dt1, t) + i(ia2, t2, dt2, t) + i(ia3, t3, dt3, t)
- ik = (1 - f) * gkbar * nk^4 * hk * (v - vk) + f * gkbar * nk^4 * ni * (v - vk)
- t = time

Functions
- max(x, y) = {x if x > y; otherwise y}
- min(x, y) = {x if x < y; otherwise y}
- heav(x) = {0 if x < 0; 0.5 if x = 0; 1 if x > 0; otherwise 0}
- mod(x, y) = {x - y * ceiling(x / y) if x < 0 xor y < 0; otherwise x - y * floor(x / y)}
- alphanam(v) = 0.1 * (v + 40) / (1 - exp((-0.09) * (v + 40)))
- betanam(v) = 4 * exp((-0.055) * (v + 70))
- mnainf(v) = 1 / (1 + betanam(v) / alphanam(v))
- taunam(v) = 1 / (alphanam(v) + betanam(v))
- alphanah(v) = 0.07 * exp((-0.05) * (v + 70))
- betanah(v) = 1 / (1 + exp((-0.09) * (v + 25)))
- hnainf(v) = 1 / (1 + betanah(v) / alphanah(v))
- taunah(v) = 1 / (alphanah(v) + betanah(v))
- alphakn(v) = 0.01 * (v + 60) / (1 - exp((-0.1) * (v + 60)))
- betakn(v) = 0.125 * exp((-0.0125) * (v + 70))
- nkinf(v) = 1 / (1 + betakn(v) / alphakn(v))
- taukn(v) = 1 / (alphakn(v) + betakn(v))
- alphakh(v) = 0.001 * exp((-0.04) * (v + 70))
- betakh(v) = 0.001 * exp((-0.0195) * (v + 40))
- hkinf(v) = 1 / (1 + betakh(v) / alphakh(v))
- taukh(v) = 1 / (alphakh(v) + betakh(v))
- alphairn(v) = 0.00035 * exp(0.07 * (v + 25))
- betairn(v) = 0.09 / (1 + exp(0.11 * (v + 100)))
- nirinf(v) = 1 / (1 + betairn(v) / alphairn(v))
- tauirn(v) = 1 / (alphairn(v) + betairn(v))
- alphairr(v) = 30 / (1 + exp(0.04 * (v + 230)))
- betairr(v) = 0.15 / (1 + exp((-0.05) * (v + 120)))
- ririnf(v) = 1 / (1 + betairr(v) / alphairr(v))
- tauirr(v) = 1 / (alphairr(v) + betairr(v))
- alpha_n3(v) = (-0.021) * (v + 8.3) / (exp((-(v + 8.3)) / 9.8) - 1)
- beta_n3(v) = 0.0002 * exp((-(v + 23.6)) / 20.7)
- i(amp, t0, dt, t) = amp * (heav(t - t0) - heav(t - t0 - dt))

Parameters
v = -74; nk = 0.288; hk = 0.367; mna = 0.041; hna = 0.844; nir = 0.003; rir = 0.282; ni = 0.657; cm = 1; gnabar = 15; gkbar = 8; girbar = 1
gl = 0.05; vna = 50; vk = -80; vir = -80; vl = -80; koi = 0.081; kio = 0.001; f = 0.9; ia1 = 1.4; t1 = 30; dt1 = 530; ia2 = 0
t2 = 0; dt2 = 0; ia3 = 0; t3 = 0; dt3 = 0